Organism: Homo sapiens
Source: OmniPath curated transcription factor targets

Targets, with the resources that list them (1):
- CDK6 (cyclin dependent kinase 6): TRRUST; PMID 24389100

Transcription factor: TRIP6 (thyroid hormone receptor interactor 6)
